# HSD3B1 (3 beta-hydroxysteroid dehydrogenase/Delta 5-->4-isomerase type 1, P14060), Homo sapiens

Lipid metabolism enzyme curated in SwissLipids (SLP:000001297). Curated reactions: 5.

- NAD+ + pregnenolone => H+ + NADH + pregn-5-ene-3,20-dione [RHEA:43925]
- pregn-5-ene-3,20-dione => progesterone [RHEA:43929]
- 3beta-hydroxyandrost-5-en-17-one + NAD+ => NADH + androst-5-ene-3,17-dione + H+ [RHEA:43933]
- androst-5-ene-3,17-dione => androstenedione [RHEA:43937]
- 17beta-hydroxy-5alpha-androstan-3-one + NADH + H(+) => 5alpha-androstane-3beta,17beta-diol + NAD(+) [RHEA:42186]